Tetrahydrofolate interconversion in Finegoldia magna (strain ATCC 29328 / DSM 20472 / WAL 2508) (Peptostreptococcus magnus)

Class: One-carbon metabolism

Member: Formate--tetrahydrofolate ligase, gene fhs (FMG_0461), UniProt B0S0G1, EC 6.3.4.3
  (6S)-5,6,7,8-tetrahydrofolate + formate + ATP = (6R)-10-formyltetrahydrofolate + ADP + phosphate [RHEA:20221]
  Evidence for the pathway: by sequence model
Member: Serine hydroxymethyltransferase, gene glyA (FMG_0855), UniProt B0S1N3, EC 2.1.2.1
  (6R)-5,10-methylene-5,6,7,8-tetrahydrofolate + glycine + H2O = (6S)-5,6,7,8-tetrahydrofolate + L-serine [RHEA:15481]
  Cofactors: pyridoxal 5'-phosphate
  Location: Cytoplasm
  Function: Catalyzes the reversible interconversion of serine and glycine with tetrahydrofolate (THF) serving as the one-carbon carrier. This reaction serves as the major source of one-carbon groups required for the biosynthesis of purines, thymidylate, methionine, and other important biomolecules. Also exhibits THF-independent aldolase activity toward beta-hydroxyamino acids, producing glycine and aldehydes, via a retro-aldol mechanism.
  Evidence for the pathway: by sequence model
